predatory feeding behavior enabled by edar (D.rerio)
GO-CAM causal activity model. Organism: Danio rerio.

Activities:
1. activity of edar [PMID 32647268]
   is causally upstream of or within feeding behavior [PMID 32647268]
Other statements:
- edar
- feeding behavior
- molecular_function

Gene products: edar